Category: Pulmonary Hypertension
Organism: Homo sapiens
Source: DisGeNet, disease

Members (37):
1. ABCA3, ACE, ACVRL1, ALOX5, ARG2, ATP7A, BMPR2, BRD4, CA9, CALCA, CBLN2, CCL1, CCL2, CD40LG, CXCL8, EDN1, EDNRB, EIF2AK4, FBLN5, FOXO1, GBA1, GDF2, HIF1A, HTR2B, KCNA5, KCNMA1, LOX, NFATC2, NOS3, NPPB, PRKG1, SLC31A1, SLC6A4, SOD2, TGFA, TNF, TPH1